CMP-sialic acid transporter (gene SLC35A1, UniProt P78382, HMDBP11932, locus 6q15); also called CMP-SA-Tr, CMP-Sia-Tr, Solute carrier family 35 member A1

Organism: Homo sapiens
Specific function: Transports CMP-sialic acid from the cytosol into Golgi vesicles where glycosyltransferases function.

Gene Ontology
Biological process: carbohydrate metabolic process; cellular protein modification process
Cellular component: integral to plasma membrane; Golgi membrane
Molecular function: sugar:hydrogen symporter activity; CMP-N-acetylneuraminate transmembrane transporter activity